Peptide ligand-binding receptors (part 2 of 2)

Organism: Homo sapiens
Source: Reactome R-HSA-375276

Parent pathway: Class A/1 (Rhodopsin-like receptors)

Steps, following the curated links (steps without a link are placed after those that make their inputs), 45 in all:

39. C3a receptor binds anaphylatoxin C3a
Inputs: C3AR1 [plasma membrane] + C3(672-748) [extracellular region]
Outputs: C3AR1:C3a [plasma membrane]
The complement component 3a receptor (C3AR) binds C3a, a 77-amino acid anaphylatoxin generated after proteolytic cleavage of C3 and C5 in response to complement activation. C3a is involved in a variety of inflammatory responses including chemotaxis and activation of granulocytes, mast cells and macrophages (Peng et al. 200, Klos et al. 2009).
Where:
  C3AR1:C3a = complex of C3AR1, C3(672-748)
Evidence (PubMed): 19477527, 8702752, 19601884
Follows, from another pathway: Cleavage of C3 by C3 convertases (in Activation of C3 and C5)
Leads on, in another pathway, to: ATP translocates from cytosol to extracellular space (stimuated by C3AR1:C3a) (in Purinergic signaling in leishmaniasis infection); Liganded Gi-activating GPCRs bind inactive heterotrimeric G-protein Gi (in G alpha (i) signalling events)

40. Neurotensin receptors can bind neurotensins
Inputs: NTS(151-163) [extracellular region] + NTSR1,NTSR2 [plasma membrane]
Outputs: NTSR1,NTSR2:NTS(151-163) [plasma membrane]
Neurotensin (Dong Z et al, 1998) is a 13-amino acid neuropeptide that is implicated in the regulation of luteinizing hormone and prolactin release. It also has significant interaction with the dopaminergic system. Neurotensin is synthesized as part of a precursor protein that also contains the related neuropeptide neuromedin N. The neurotensin receptor binds neurotensin. There are two transmembrane receptors encoded by the NTSR1 (Vita N et al, 1993) and NTSR2 (Vita N et al, 1998) genes.
Where:
  NTSR1,NTSR2 = any of NTSR1, NTSR2
  NTSR1,NTSR2:NTS(151-163) = complex of NTS(151-163), NTSR1,NTSR2
Evidence (PubMed): 8381365, 9530155, 9851594

41. ECE2 cleaves EDN1(53-90)
Inputs: EDN1(53-90)
Outputs: EDN1
Compartment: transport vesicle
Catalyst: ECE2 [transport vesicle membrane], metalloendopeptidase activity (EC 3.4.24.-)
Endothelin-converting enzyme 2 (ECE2) belongs to the type II membrane-bound zinc metalloprotease family and shares 59% sequence similarity to ECE1 (Emoto & Yanagisawa1995, Yanagisawa et al. 2000, Lorenzo et al. 2001). In contrast to ECE1, the optimum pH for ECE2 activity is acidic (pH 5.5), which would favor an intracellular localization and a potential role under low pH conditions, for example in ischemia. This difference provides an experimental method for distinguishing between the activities of the two enzymes. ECE2 was found to be localized to the acidified environment of vesicles of the secretory pathway in human endothelial cells but was not detected in Weibel-Palade storage granules (Russell & Davenport 1999).
Evidence (PubMed): 11718899, 10222335, 12560336, 26956245, 7797512, 10811845

42. Neurolysin degrades neurotensin
Inputs: NTS(151-163)
Outputs: NTS(151-160) + NTS(161-163)
Compartment: extracellular region
Catalyst: NLN, metalloendopeptidase activity (EC 3.4.24.-)
Neurolysin (NLN, EC 3.4.24.16) is a member of the thermolysin-like mammalian zinc endopeptidase family (Dauch et al. 1995). It is maximally active at neutral pH and responsible for hydrolytic processing of bioactive peptides in the extracellular environment (Shrimpton et al. 2002). It cleaves 3 residues from the C-teminal end of Neurotensin (Dauch et al. 1995).
Other endogenous substrates of NLN include bradykinin, angiotensins I and II, substance P, hemopressin, dynorphin A(1–8), metorphamide, and somatostatin (Wangler et al. 2016). The functional significance of NLN is poorly understood (Checler 2014). In vivo studies have linked it to neurotensin-dependent nociception (Vincent et al. 1997), bradykinin-mediated hypotension, microvascular permeability and hyperalgesia (Gomez et al. 2011), and pathogenesis of stroke (Rashid et al. 2014).
Evidence (PubMed): 9208137, 21458920, 12372844, 27496565, 24386939, 24164478, 7592986, 3525564

43. GPR37L binds prosaposin
Inputs: GPR37L1 [plasma membrane] + PSAP fragments [extracellular region]
Outputs: GPR37L1:Prosaposin fragments [plasma membrane]
GPR37L1 and GPR73 are almost exclusively expressed in the nervous system. They bind and are activated by the secreted neuroprotective and glioprotective factor prosaposin and a fragment of this named prosaptide.
Where:
  PSAP fragments = any of PSAP(326-340), PSAP(?-?)
  GPR37L1:Prosaposin fragments = complex of GPR37L1, PSAP fragments
Evidence (PubMed): 23690594
Leads on, in another pathway, to: Liganded Gi-activating GPCRs bind inactive heterotrimeric G-protein Gi (in G alpha (i) signalling events)

44. EDNRA, EDNRB bind EDNR antagonists
Inputs: EDNRA,EDNRB [plasma membrane] + non-selective ERAs [extracellular region]
Outputs: EDNRA,EDNRB:EDNR antagonists [plasma membrane]
Endothelins (EDNs) are 21-amino acid vasoconstricting peptides produced primarily in the endothelium that play a key role in vascular homeostasis. They are potent and long-lasting vasoconstrictors. An imbalance and over-expression of EDNs can contribute to hypertension (high blood pressure). EDNs bind to two endothelin receptors, EDNRA and EDNRB. EDNRA is primarily located in the smooth muscle of blood vessels and upon EDN binding, leads to vasoconstriction and sodium retention, ultimately increasing blood pressure. EDNRB is primarily located on endothelial cells lining the internal walls of vasculature. EDN binding to EDNRB leads to the release of NO (nitric oxide), a powerful vasodilator.
EDNR antagonists (ERAs) are competitive antagonists of EDNs at EDNRs. Dual-acting ERAs such as macitentan (Ahn et al. 2014) and bosentan (Clozel et al. 1994, Weber et al. 1996) can bind to both EDNRA and EDNRB receptors but have greater sensitivity for EDNRA so these drugs can be used to treat PAH (Zheng et al. 2020).
Where:
  EDNRA,EDNRB = any of EDNRA, EDNRB
  non-selective ERAs = any of macitentan, bosentan
  macitentan = macitentan [Guide to Pharmacology:7352]
  bosentan = bosentan [Guide to Pharmacology:3494]
  EDNRA,EDNRB:EDNR antagonists = complex of EDNRA,EDNRB, non-selective ERAs
Evidence (PubMed): 8035319, 24906252, 8823230, 33314936

45. EDNRA binds selective ERAs
Inputs: selective ERAs [extracellular region] + EDNRA [plasma membrane]
Outputs: EDNRA:selective ERAs [plasma membrane]
Endothelins (EDNs) are 21-amino acid vasoconstricting peptides produced primarily in the endothelium that play a key role in vascular homeostasis. They are potent and long-lasting vasoconstrictors. An imbalance and over-expression of EDNs can contribute to hypertension (high blood pressure). EDNs bind to two endothelin receptors, EDNRA and EDNRB. EDNRA is primarily located in the smooth muscle of blood vessels and upon EDN binding, leads to vasoconstriction and sodium retention, ultimately increasing blood pressure. EDNRB is primarily located on endothelial cells lining the internal walls of vasculature. EDN binding to EDNRB leads to the release of NO (nitric oxide), a powerful vasodilator.
EDNR antagonists (ERAs) are competitive antagonists of EDNs at EDNRs. ERAs selective for EDNRA are primarily indicated for pulmonary arterial hypertension (PAH) (Zheng et al. 2020). EDNRA-selective approved drugs are sitaxentan (Wu et al. 1997) and ambrisentan (Bolli et al. 2004).
Ambrisentan has been shown to inhibit cancer cell migration, invasion and metastasis in vitro, suggesting a new therapeutic application for this drug (Kappes et al. 2020).
Where:
  selective ERAs = any of ambrisentan, sitaxsentan
  ambrisentan = ambrisentan [Guide to Pharmacology:3951]
  sitaxsentan = sitaxsentan [Guide to Pharmacology:3950]
  EDNRA:selective ERAs = complex of selective ERAs, EDNRA
Evidence (PubMed): 32985601, 15139756, 9171878, 33314936

Participating genes (sub-pathways included) (202): 2182, 2213, ACKR1, ACKR2, ACKR3, ACKR4, AGT, AGTR1, AGTR2, ANXA1, APLN, APLNR, APP, AVP, AVPR1A, AVPR1B, AVPR2, BDKRB1, BDKRB2, BRS3, C3, C3AR1, C5, C5AR1, C5AR2, CCK, CCKAR, CCKBR, CCL1, CCL11, CCL13, CCL16, CCL17, CCL19, CCL2, CCL20, CCL21, CCL22, CCL23, CCL25, CCL27, CCL28, CCL3, CCL3L1, CCL4, CCL5, CCL7, CCR1, CCR10, CCR2, CCR3, CCR4, CCR5, CCR6, CCR7, CCR8, CCR9, CCRL2, CORT, CX3CL1, CX3CR1, CXCL1, CXCL10, CXCL11, CXCL12, CXCL13, CXCL16, CXCL2, CXCL3, CXCL5, CXCL6, CXCL8, CXCL9, CXCR1, CXCR2, CXCR3, CXCR4, CXCR5, CXCR6, ECE1, ECE2, EDN1, EDN2, EDN3, EDNRA, EDNRB, F2, F2R, F2RL1, F2RL2, F2RL3, FPR1, FPR2, FPR3, GAL, GALR1, GALR2, GALR3, GHRL, GHSR, GPER1, GPR37, GPR37L1, GRP, GRPR, HCRT, HCRTR1, HCRTR2, HEBP1, INSL3, INSL5, KEL, KISS1, KISS1R, KNG1, MAS1, MC1R, MC2R, MC3R, MC4R, MC5R, MCHR1, MCHR2, MLN, MLNR, MRGPRD, NLN, NMB, NMBR, NMS, NMU, NMUR1, NMUR2, NPB, NPBWR1, NPBWR2, NPFF, NPFFR1, NPFFR2, NPS, NPSR1, NPW, NPY, NPY1R, NPY2R, NPY4R, NPY5R, NTS, NTSR1, NTSR2, OPRD1, OPRK1, OPRL1, OPRM1, OXT, OXTR, PDYN, PENK, PF4, PMCH, PNOC, POMC, PPBP, PPY, PRLH, PRLHR, PROK1, PROK2, PROKR1, PROKR2, PSAP, PYY, QRFP, QRFPR, RLN2, RLN3, RNR2, RXFP1, RXFP2, RXFP3, RXFP4, SAA1, SST, SSTR1, SSTR2, SSTR3, SSTR4, SSTR5, TAC1, TAC3, TACR1, TACR2, TACR3, TRH, TRHR, UTS2, UTS2B, UTS2R, XCL1, XCL2, XCR1, XK